A mathematical model

Component interface
  V = A * B * C * D / E

This is Nucleocytoplasmic oscillations of the yeast transcription factor Msn2: evidence for periodic PKA activation (CellML model, repository biosimulations/biosimulations-physiome).



This is an import for the model "garmendiatorres_2007_1.1model.cellml". It is used to define a reoccuring structure within the model and may be used for multiple equations in the model. This file is known to run only in OpenCell in conjunction with the base file.